Pathway: 7-cyano-7-deazaguanine biosynthesis
Organism: Rickettsia prowazekii (strain Madrid E)

Class: Purine metabolism

Member: 7-cyano-7-deazaguanine synthase, gene queC (RP694), UniProt Q9ZCM9, EC 6.3.4.20
  7-carboxy-7-carbaguanine + NH4(+) + 2 ATP => 7-cyano-7-carbaguanine + 2 AMP + 2 diphosphate + 2 H(+) [RHEA:27982]
  7-carboxy-7-carbaguanine + ATP + H(+) => 7-carboxyadenylyl-7-carbaguanine + diphosphate [RHEA:85175]
  7-carboxyadenylyl-7-carbaguanine + NH4(+) => 7-amido-7-carbaguanine + AMP + 2 H(+) [RHEA:85179]
  7-amido-7-carbaguanine + ATP => 7-iminomethyladenylyl-7-carbaguanine + diphosphate [RHEA:85183]
  7-iminomethyladenylyl-7-carbaguanine => 7-cyano-7-carbaguanine + AMP + H(+) [RHEA:85187]
  Cofactors: Zn(2+)
  Evidence for the pathway: by sequence model
Member: 6-carboxy-5,6,7,8-tetrahydropterin synthase, gene queD (RP178), UniProt Q9ZDY5, EC 4.1.2.50
  7,8-dihydroneopterin 3'-triphosphate + H2O => 6-carboxy-5,6,7,8-tetrahydropterin + triphosphate + acetaldehyde + 2 H(+) [RHEA:27966]
  Cofactors: Zn(2+)
  Function: Catalyzes the conversion of 7,8-dihydroneopterin triphosphate (H2NTP) to 6-carboxy-5,6,7,8-tetrahydropterin (CPH4) and acetaldehyde. This reaction is the second step in the biosynthesis of 7-cyano-7-deazaguanine (preQ(0)), an intermediate in the biosynthesis of the 7-deazapurine nucleoside queuosine.
  Evidence for the pathway: by similarity
Member: 7-carboxy-7-deazaguanine synthase, gene queE (RP607), UniProt Q9ZCV2, EC 4.3.99.3
  6-carboxy-5,6,7,8-tetrahydropterin + H(+) = 7-carboxy-7-carbaguanine + NH4(+) [RHEA:27974]
  Cofactors: [4Fe-4S] cluster, S-adenosyl-L-methionine, Mg(2+)
  Evidence for the pathway: by sequence model
